KDM2B (lysine (K)-specific demethylase 2B)
Signalling relations curated in SPIKE. Organism: Homo sapiens.

Member of: BCOR (complex)
Downstream: KDM2B activates (+) PRDX4 by demethylation. By emethylation of the histon H3 attached to the promoter of this gene. [Polytarchou 2008, PMID 18838535]
Downstream: KDM2B activates (+) NQO1 by demethylation. By demethylation of the histone H3 attached to the promoter of this gene. [Polytarchou 2008, PMID 18838535]
Downstream: KDM2B activates (+) the regulation of H3K36-unmet by H3K36-met by demethylation, acting on H3K36-met [Whetstine 2006, PMID 16603238]